# AGT
Organism: Homo sapiens

Complexes listed under this subunit:
1. AGT, ANPEP [PDB; PDB:4fys]
2. AGT, AGTR1 [PDB; PDB:6os0]
3. AGT, AGTR2 [PDB; PDB:7c6a, PDB:5xjm]
4. REN x4, AGT x4 [PDB; PDB:2x0b, PDB:6i3f]
5. proMBP-angiotensinogen complex: AGT, PRG2 [CORUM; PMID 7539791]
6. AGT x2 [Guide2Pharma, PDB; PMID 21542804, 2775266, 8242249, 7850406, 10193788, 12006574; PDB:5m3x]